Pathway figure: Regulatory B cells: the cutting edge of immune tolerance in kidney transplantation
Paper: Regulatory B cells: the cutting edge of immune tolerance in kidney transplantation. Bo Peng, et al. Cell Death Dis. 2018 Feb;9(2):109. PMC5833552, F1
Text mining of the figure suggests these Homo sapiens genes: BCR, CD40, CD80, CD86, CD28, TLR9, IL1B, TLR2, TLR4

Caption: a B cells bind antigens through BCR, present them to cognate CD4+ T cells, become stimulated with CD40-CD40L, CD80/86-CD28, and IL-21, and then develop into Bregs. b LPS on TLR-2/4 and the DNA complex on TLR-9 can induce Bregs through the Myd88 pathway. Pro-inflammatory cytokines, including IL-1β, IL-2, IL-6, and IFN-α, help to induce Bregs. In addition, anti-inflammatory cytokine IL-35 also plays a role in Bregs induction through IL-12Rβ2 and IL-27Rα
